Complex: TRF1 telomere length regulation complex
Species: Homo sapiens
Database: CORUM
Description: Inhibition of TRF1 by tankyrase 1 is controlled by TIN2.
Functions: nucleus; chromosome organization
Purification: anti bait coimmunoprecipitation
Reference: PMID 15133513

Subunits (3):
- TERF1 (telomeric repeat binding factor 1): Telomeric repeat-binding factor 1
- TINF2 (TERF1 interacting nuclear factor 2): TERF1-interacting nuclear factor 2
- TNKS (tankyrase): Poly [ADP-ribose] polymerase tankyrase-1
